A KEGG ortholog group

## Reactions catalysed
5''-Phosphoribostamycin + H2O <=> Ribostamycin + Orthophosphate (R08899)

## Pathways
Neomycin, kanamycin and gentamicin biosynthesis (map00524)
Biosynthesis of secondary metabolites (map01110)

## Functional classification
Enzymes > 3. Hydrolases > 3.1  Acting on ester bonds > 3.1.3  Phosphoric-monoester hydrolases > 3.1.3.88  this ortholog

This ortholog is 5''-phosphoribostamycin phosphatase.
KEGG ortholog K13555
Symbol: btrP, neoI
EC: 3.1.3.88

## References
Kudo F et al. Extended sequence and functional analysis of the butirosin biosynthetic gene cluster in Bacillus circulans SANK 72073. J Antibiot (Tokyo) 58:373-9 (2005) PMID:16156513 [btrP]
Kudo F et al. Biosynthesis of 2-deoxystreptamine by three crucial enzymes in Streptomyces fradiae NBRC 12773. J Antibiot (Tokyo) 58:766-74 (2005) PMID:16506694 [neoI]
Kudo F and Eguchi T. Biosynthetic enzymes for the aminoglycosides butirosin and neomycin. Methods Enzymol 459:493-519 (2009) doi:10.1016/S0076-6879(09)04620-5
Kudo F et al. Unique O-ribosylation in the biosynthesis of butirosin. Bioorg Med Chem 15:4360-8 (2007) doi:10.1016/j.bmc.2007.04.040
